chromatin structure-remodeling complex subunit RSC4
KEGG ortholog K11759
Symbol: RSC4

Functional classification:
* KEGG Orthology (KO) > Brite Hierarchies > Protein families: genetic information processing > Transcription machinery
* KEGG Orthology (KO) > Brite Hierarchies > Protein families: genetic information processing > Chromosome and associated proteins
* Transcription machinery > Eukaryotic type > RNA polymerase II system > Coactivators > RSC complex
* Chromosome and associated proteins > Eukaryotic type > Chromatin remodeling factors > RSC complex

Genes in model organisms:
* Saccharomyces cerevisiae (budding yeast): RSC4

References:
* Saha A et al. Chromatin remodeling by RSC involves ATP-dependent DNA translocation. Genes Dev 16:2120-34 (2002) PMID:12183366
